Relations of Homo sapiens RPL23AP92 in Comparative Toxicogenomics Database, through Pathway Commons

RPL23AP92 is affected by bisphenol A [PMID 33670352].